1-acyl-2-oleoyl-sn-glycero-3-phosphocholine:NADH:oxygen oxidoreductase (12-hydroxylating)
KEGG reaction R03476

Equation
1-Acyl-2-oleoyl-sn-glycero-3-phosphocholine + Oxygen + NADH + H+ <=> 1-Acyl-2-[(S)-12-hydroxyoleoyl]-sn-glycero-3-phosphocholine + NAD+ + H2O

Compounds
H2O (C00001, H2O)
NAD+ (C00003, C21H28N7O14P2)
NADH (C00004, C21H29N7O14P2)
Oxygen (C00007, O2)
H+ (C00080, H)
1-Acyl-2-oleoyl-sn-glycero-3-phosphocholine (C01282, C27H52NO8PR)
1-Acyl-2-[(S)-12-hydroxyoleoyl]-sn-glycero-3-phosphocholine (C04792, C27H52NO9PR)

Substrate-product pairs
NAD+ / NADH (RC00001)
1-Acyl-2-oleoyl-sn-glycero-3-phosphocholine / 1-Acyl-2-[(S)-12-hydroxyoleoyl]-sn-glycero-3-phosphocholine (RC00709)
